Reduction, 17beta-estradiol synthesis by ovarian granulosa cells
Key event 3, AOP-Wiki

Level of organisation: Cellular
Cell type: granulosa cell
Component: process estrogen biosynthetic process (GO:0006703), object 17beta-estradiol (CHEBI:16469), action decreased
Upstream events: reduction in ovarian granulosa cells, Aromatase (Cyp19a1); Reduction, Testosterone synthesis by ovarian theca cells; Agonism, Androgen receptor; Inhibition, Aromatase; Decreased, Aromatase (Cyp19a1) mRNA; Decrease, expression of gonadotropin releasing hormone receptor; Apoptosis
Downstream events: Reduction, Plasma 17beta-estradiol concentrations; Reduction, Vitellogenin synthesis in liver; Decrease of egg production and cummulative fecundity
Taxa (evidence): fathead minnow (high), Fundulus heteroclitus (high), Actinopteri (moderate), Amphibia (moderate), Aves (moderate), Chondrichthyes (moderate), Cladistia (moderate), Coelacanthiformes (moderate), Crocodylia (moderate), Dipnomorpha (moderate), Lepidosauria (moderate), Mammalia (moderate), Myxini (moderate), Testudinata (moderate)
Life stages: Adult, reproductively mature (high)
Sex: Female (high)

Part of:
- Aromatase (Cyp19a1) reduction leading to impaired fertility in adult female (AOP 7, as key event)
- Androgen receptor agonism leading to reproductive dysfunction (in repeat-spawning fish) (AOP 23, as key event)
- Aromatase inhibition leading to reproductive dysfunction (AOP 25, as key event)
- Prolyl hydroxylase inhibition leading to reproductive dysfunction via increased HIF1 heterodimer formation (AOP 122, as key event)
- Unknown MIE leading to reproductive dysfunction via increased HIF-1alpha transcription (AOP 123, as key event)
- Aromatase Inhibition leading to Ovulation Inhibition and Decreased Fertility in Female Rats (AOP 153, as key event)
- Embryonic Activation of the AHR leading to Reproductive failure, via epigenetic down-regulation of GnRHR (AOP 310, as key event)
- Oxidative Stress in the Fish Ovary Leads to Reproductive Impairment via Reduced Vitellogenin Production (AOP 540, as key event)
- Emerging OPFRS reproductive outcome pathway (AOP 595, as key event)

How it works:
Like all steroids, estradiol is a cholesterol derivative. Estradiol synthesis in ovary is mediated by a number of enzyme catalyzed reactions involving cyp11 (cholesterol side chain cleavage enzyme), cyp 17 (17alpha-hydroxylase/17,20-lyase), 3beta hydroxysteroid dehyrogenase, 17beta hydroxysteroid dehydrogenase, and cyp19 (aromatase). Among those enzyme catalyzed reactions, conversion of testosterone to estradiol, catalyzed by aromatase, is considered to be rate limiting for estradiol synthesis. Within the ovary, aromatase expression and activity is primarily localized in the granulosa cells (reviewed in (Norris 2007; Yaron 1995; Havelock et al. 2004) and others). Reactions involved in synthesis of C-19 androgens are primarily localized in the theca cells and C-19 androgens diffuse from the theca into granulosa cells where aromatase can catalyze their conversion to C-18 estrogens.

How it is measured or detected:
Due to the importance of both theca and granulosa cells in ovarian steroidogenesis, it is generally impractical to measure E2 production by isolated granulosa cells (Havelock et al. 2004). However, this key event can be evaluated by examining E2 production by intact ovarian tissue explants either exposed to chemicals in vitro (e.g., (Villeneuve et al. 2007; McMaster ME 1995) or in vivo (i.e., via ex vivo steroidogenesis assay; e.g., (Ankley et al. 2007)). Estradiol released by ovarian tissue explants into media can be quantified by radioimmunoassay (e.g., Jensen et al. 2001), ELISA, or analytical methods such as LC-MS (e.g., Owen et al. 2014).
OECD TG 456 (OECD 2011) is the validated test guideline for an in vitro screen for chemical effects on steroidogenesis, specifically the production of 17ß-estradiol (E2) and testosterone (T).
The synthesis of E2 can be measured in vitro cultured ovarian cells. The methods for culturing mammalian ovarian cells can be found in the Database Service on Alternative Methods to animal experimentation (DB-ALM): Culture of Human Cumulus Granulosa Cells (EURL ECVAM Protocol No. 92), Granulosa and Theca Cell Culture Systems (EURL ECVAM Method Summary No. 92).

Taxonomic applicability:
Key enzymes needed to synthesize 17β-estradiol first appear in the common ancestor of amphioxus and vertebrates (Markov et al. 2009; Baker 2011). Consequently, it is plausible that this key event is applicable to most vertebrates. This key event is not applicable to invertebrates, which lack the enzymes required to synthesize 17ß-estradiol.
Sequence Alignment to Predict Across Species Susceptibility (SeqAPASS, Version 9, 01/06/2026) was utilized to generate “low” confidence lines of evidence for the following taxa using XP_039551163.1, XP_039537558.1, XP_039528590.1, XP_039509837.1, and KAG1967695.1 accessions: Actinopteri (256 species), Amphibia (24 species), Aves (151 species), Chondrichthyes (14 species), Cladistia (2 species), Coelacanthiformes (1 species), Crocodylia (3 species), Dipnomorpha (1 species), Lepidosauria (32 species), Mammalia (245 species); Myxini (1 species), and Testudinata (16 species). The full list of species in each taxa can be found here.
A decision tree was applied to this KE, evaluating the question of “is there evidence that 17ϐ-estradiol synthesis is conserved in the species?”. As captured in the text above, this KE is plausibly applicable to all vertebrate species. SeqAPASS analyses provided evidence that enzymes required for 17ϐ-estradiol synthesis were conserved across 12 taxa. Thus, the biologically plausible tDOA includes species within those 12 vertebrate taxa, and the weight of evidence call was adjusted to “moderate” in the table above for those taxa. SeqAPASS data was added and weight of evidence calls were updated on 05/27/2026 by Marissa Brickley and Ryan Staub.

References:
- Ankley GT, Jensen KM, Kahl MD, Makynen EA, Blake LS, Greene KJ, et al. 2007. Ketoconazole in the fathead minnow (Pimephales promelas): reproductive toxicity and biological compensation. Environ Toxicol Chem 26(6): 1214-1223.
- Baker ME. 2011. Origin and diversification of steroids: co-evolution of enzymes and nuclear receptors. Molecular and cellular endocrinology 334(1-2): 14-20.
- EURL ECVAM Method Summary no 92. Granulosa and Theca Cell Culture Systems - Summary
- EURL ECVAM Protocol no 92 Culture of Human Cumulus Granulosa Cells. Primary cell culture method. Contact Person: Dr. Mahadevan Maha M.
- Havelock JC, Rainey WE, Carr BR. 2004. Ovarian granulosa cell lines. Molecular and cellular endocrinology 228(1-2): 67-78.
- Jensen K, Korte J, Kahl M, Pasha M, Ankley G. 2001. Aspects of basic reproductive biology and endocrinology in the fathead minnow (Pimephales promelas). Comparative Biochemistry and Physiology Part C 128: 127-141.
- McMaster ME MK, Jardine JJ, Robinson RD, Van Der Kraak GJ. 1995. Protocol for measuring in vitro steroid production by fish gonadal tissue. Canadian Technical Report of Fisheries and Aquatic Sciences 1961 1961: 1-78.
- Norris DO. 2007. Vertebrate Endocrinology. Fourth ed. New York: Academic Press.
- OECD (2011), Test No. 456: H295R Steroidogenesis Assay, OECD Guidelines for the Testing of Chemicals, Section 4, OECD Publishing, Paris.DOI: http://dx.doi.org/10.1787/9789264122642-en
- Owen LJ, Wu FC, Keevil BG. 2014. A rapid direct assay for the routine measurement of oestradiol and oestrone by liquid chromatography tandem mass spectrometry. Ann. Clin. Biochem. 51(pt 3):360-367.
- Villeneuve DL, Ankley GT, Makynen EA, Blake LS, Greene KJ, Higley EB, et al. 2007. Comparison of fathead minnow ovary explant and H295R cell-based steroidogenesis assays for identifying endocrine-active chemicals. Ecotoxicol Environ Saf 68(1): 20-32.
- Villeneuve DL, Mueller ND, Martinovic D, Makynen EA, Kahl MD, Jensen KM, et al. 2009. Direct effects, compensation, and recovery in female fathead minnows exposed to a model aromatase inhibitor. Environ Health Perspect 117(4): 624-631.
- Yaron Z. 1995. Endocrine control of gametogenesis and spawning induction in the carp. Aquaculture 129: 49-73.